terbutylazine
Homo sapiens, Comparative Toxicogenomics Database, MeSH C037565

Terbutylazine results in decreased expression of protein:
- NOS2, NOS3, RXFP1 (PMID 27431321)

Terbutylazine results in increased activity of protein:
- ESR1, NR1I2 (PMID 28728110)

Interactions in context:
- [prothioconazole co-treated with terbutylazine co-treated with bitertanol co-treated with cypermethrin co-treated with Malathion] results in increased activity of AHR protein (PMID 25684042)
- terbutylazine promotes the reaction [Tetrachlorodibenzodioxin results in increased activity of AHR protein] (PMID 25684042)
- 2-(4-morpholinyl)-8-phenyl-4H-1-benzopyran-4-one inhibits the reaction [terbutylazine results in decreased expression of and results in decreased phosphorylation of AKT1 protein] (PMID 27431321)
- terbutylazine results in decreased expression of and results in decreased phosphorylation of AKT1 protein (PMID 27431321)
- U 0126 inhibits the reaction [terbutylazine results in decreased expression of and results in decreased phosphorylation of AKT1 protein] (PMID 27431321)
- terbutylazine inhibits the reaction [Aldosterone results in increased expression of ALPL mRNA] (PMID 29149346)
- [terbutylazine co-treated with bitertanol co-treated with propiconazole co-treated with cypermethrin co-treated with Malathion] inhibits the reaction [Dihydrotestosterone binds to and results in increased activity of AR protein] (PMID 23871939)
- [terbutylazine co-treated with bitertanol co-treated with propiconazole co-treated with cypermethrin co-treated with Malathion] results in decreased activity of AR protein (PMID 23871939)
- 2-(4-morpholinyl)-8-phenyl-4H-1-benzopyran-4-one inhibits the reaction [terbutylazine results in decreased expression of and results in decreased phosphorylation of MAPK1 protein] (PMID 27431321)
- terbutylazine results in decreased expression of and results in decreased phosphorylation of MAPK1 protein (PMID 27431321)
- U 0126 inhibits the reaction [terbutylazine results in decreased expression of and results in decreased phosphorylation of MAPK1 protein] (PMID 27431321)
- 2-(4-morpholinyl)-8-phenyl-4H-1-benzopyran-4-one inhibits the reaction [terbutylazine results in decreased expression of and results in decreased phosphorylation of MAPK3 protein] (PMID 27431321)
- terbutylazine results in decreased expression of and results in decreased phosphorylation of MAPK3 protein (PMID 27431321)
- U 0126 inhibits the reaction [terbutylazine results in decreased expression of and results in decreased phosphorylation of MAPK3 protein] (PMID 27431321)
- terbutylazine results in decreased stability of and results in increased degradation of and results in increased mutagenesis of MYC gene (PMID 22445671)
- 2-(4-morpholinyl)-8-phenyl-4H-1-benzopyran-4-one inhibits the reaction [terbutylazine results in decreased expression of NOS2 protein] (PMID 27431321)
- U 0126 inhibits the reaction [terbutylazine results in decreased expression of NOS2 protein] (PMID 27431321)
- 2-(4-morpholinyl)-8-phenyl-4H-1-benzopyran-4-one inhibits the reaction [terbutylazine results in decreased expression of NOS3 protein] (PMID 27431321)
- U 0126 inhibits the reaction [terbutylazine results in decreased expression of NOS3 protein] (PMID 27431321)
- terbutylazine binds to and results in increased activity of NR1I2 protein (PMID 20024649)
- terbutylazine inhibits the reaction [Aldosterone affects the localization of NR3C2 protein] (PMID 29149346)
- terbutylazine inhibits the reaction [Aldosterone results in increased activity of NR3C2 protein] (PMID 29149346)
- terbutylazine inhibits the reaction [RLN1 protein binds to RXFP1 protein] (PMID 27431321)
- terbutylazine results in decreased stability of and results in increased degradation of and results in increased mutagenesis of TP53 gene (PMID 22445671)

Effects on cell and tissue processes:
- 2-(4-morpholinyl)-8-phenyl-4H-1-benzopyran-4-one inhibits the reaction [terbutylazine affects cellular nitric oxide homeostasis], in Ovarian Follicle, Cell Line (PMID 27431321)
- terbutylazine affects cellular nitric oxide homeostasis, in Ovarian Follicle, Cell Line (PMID 27431321)
- U 0126 inhibits the reaction [terbutylazine affects cellular nitric oxide homeostasis], in Ovarian Follicle, Cell Line (PMID 27431321)
- terbutylazine inhibits the reaction [Aldosterone results in increased mineralocorticoid receptor signaling pathway], in Muscle, Smooth, Vascular, Cells, Cultured (PMID 29149346)
- terbutylazine inhibits the reaction [Aldosterone results in increased negative regulation of cell population proliferation], in Liver, Cell Line, Tumor (PMID 29149346)
